A KEGG ortholog group

Pathways:
ABC transporters (map02010)

Functional classification:
KEGG Orthology (KO) > Brite Hierarchies > Protein families: signaling and cellular processes > Transporters
Transporters > ABC transporters, prokaryotic type > Metallic cation, iron-siderophore and vitamin B12 transporters > Manganese transporter

This ortholog is manganese transport system substrate-binding protein.
KEGG ortholog K19975
Symbol: mntC

Cross-references:
COG: COG0803
TC: 3.A.1.15.15

References:
Horsburgh MJ et al. MntR modulates expression of the PerR regulon and superoxide resistance in Staphylococcus aureus through control of manganese uptake. Mol Microbiol 44:1269-86 (2002) doi:10.1046/j.1365-2958.2002.02944.x
Gribenko A et al. Three-dimensional structure and biophysical characterization of Staphylococcus aureus cell surface antigen-manganese transporter MntC. J Mol Biol 425:3429-45 (2013) doi:10.1016/j.jmb.2013.06.033
